3'-demethylstaurosporine O-methyltransferase
Rhea reaction RHEA:11696

Enzyme classification: EC 2.1.1.139, 3'-demethylstaurosporine O-methyltransferase
Equation: 3'-demethylstaurosporine + S-adenosyl-L-methionine = staurosporine + S-adenosyl-L-homocysteine + H(+)
Left side:
- 3'-demethylstaurosporine [3'-demethylstaurosporinium(1+)]: CHEBI:57473; formula C27H25N4O3, charge 1; SMILES C[NH2+][C@@H]1C[C@H]2O[C@@](C)([C@@H]1O)n1c3ccccc3c3c4c(c5c6ccccc6n2c5c31)C(=O)NC4
- S-adenosyl-L-methionine [S-adenosyl-L-methionine zwitterion]: CHEBI:59789; formula C15H23N6O5S, charge 1; SMILES C[S+](CC[C@H]([NH3+])C(=O)[O-])C[C@H]1O[C@@H](n2cnc3c(N)ncnc32)[C@H](O)[C@@H]1O
Right side:
- staurosporine [staurosporinium]: CHEBI:57491; formula C28H27N4O3, charge 1; SMILES C[NH2+][C@@H]1C[C@H]2O[C@@](C)([C@@H]1OC)n1c3ccccc3c3c4c(c5c6ccccc6n2c5c31)C(=O)NC4
- S-adenosyl-L-homocysteine [S-adenosyl-L-homocysteine zwitterion]: CHEBI:57856; formula C14H20N6O5S, charge 0; SMILES Nc1ncnc2c1ncn2[C@@H]1O[C@H](CSCC[C@H]([NH3+])C(=O)[O-])[C@@H](O)[C@H]1O
- H(+) [hydron]: CHEBI:15378; formula H, charge 1; SMILES [H+]
Reaction SMILES (left to right): C[NH2+][C@@H]1C[C@H]2O[C@@](C)([C@@H]1O)N1C3=C(C=CC=C3)C3=C1/C1=C(C4=C(C=CC=C4)N12)/C1=C\3CNC1=O.C[S+](CC[C@H]([NH3+])C(=O)[O-])C[C@H]1O[C@@H](N2C=NC3=C2N=CN=C3N)[C@H](O)[C@@H]1O>>C[NH2+][C@@H]1C[C@H]2O[C@@](C)([C@@H]1OC)N1C3=C(C=CC=C3)C3=C1/C1=C(C4=C(C=CC=C4)N12)/C1=C\3CNC1=O.NC1=NC=NC2=C1N=CN2[C@@H]1O[C@H](CSCC[C@H]([NH3+])C(=O)[O-])[C@@H](O)[C@H]1O.[H+]
Status: approved, chemically balanced.
Gene Ontology function: GO:0030793 3'-demethylstaurosporine O-methyltransferase activity
Cross-references: MetaCyc 2.1.1.139-RXN; KEGG R05757

Literature: PMID:9727395
